One subsystem of iLJ478, a genome-scale metabolic model of Thermotoga maritima MSB8: 15 reactions and 10 genes.

1. Beta-glucosidase, EC 3.2.1.21, 3.2.1.74
   Cellobiose + H2O => 2 D-Glucose  (cytosol)
   Genes: TM0025 or TM0076

2. D Fructose 1 phosphate D glyceraldehyde 3 phosphate lyase, EC 4.1.2.13
   D-Fructose 1-phosphate <=> Dihydroxyacetone phosphate + D-Glyceraldehyde  (cytosol)
   Genes: TM0273

3. Sedoheptulose 1,7-bisphosphate D-glyceraldehyde-3-phosphate-lyase, EC 4.1.2.13
   Sedoheptulose 1,7-bisphosphate <=> Dihydroxyacetone phosphate + D-Erythrose 4-phosphate  (cytosol)
   Genes: TM0273

4. Fructose-1-phosphate kinase, EC 2.7.1.56
   ATP + D-Fructose 1-phosphate <=> ADP + D-Fructose 1,6-bisphosphate + H+  (cytosol)
   Genes: TM0828

5. Aldose 1-epimerase (galactose), EC 5.1.3.3
   Beta D-Galactose => D-Galactose  (cytosol)
   Genes: TM0282

6. Aldose 1-epimerase, EC 5.1.3.3
   Alpha D-glucose <=> D-Glucose  (cytosol)
   Genes: TM0282

7. Aldose 1-epimerase (glucose)
   D-Glucose (glc__bD_c) => D-Glucose (glc__D_c)  (cytosol)
   Genes: TM0282

8. Alpha-fucosidase, cytosol
   H2O + Keratan sulfate I => L-Fucose + Keratan sulfate I, degradation product 1  (cytosol)
   Genes: TM0306

9. L-fucose isomerase, EC 5.3.1.3
   L-Fucose <=> L-fuculose  (cytosol)
   Genes: TM0307

10. Alpha-fucosidase, cytosol
   H2O + PA6 => L-Fucose + De-Fuc form of PA6  (cytosol)
   Genes: TM0306

11. Hexokinase (D-fructose:ATP), EC 2.7.1.1, 2.7.1.4
   ATP + D-Fructose => ADP + D-Fructose 6-phosphate + H+  (cytosol)
   Genes: TM0296

12. Phosphoglucomutase, EC 5.4.2.2, 5.4.2.8, 5.4.2.5
   D-Glucose 1-phosphate <=> D-Glucose 6-phosphate  (cytosol)

13. L-ribulose-phosphate 4-epimerase, EC 5.1.3.4
   L-Ribulose 5-phosphate <=> D-Xylulose 5-phosphate  (cytosol)
   Genes: TM0283

14. Phosphopentomutase, EC 5.4.2.7, 5.4.2.2
   Alpha-D-Ribose 1-phosphate <=> Alpha-D-Ribose 5-phosphate  (cytosol)
   Genes: TM0167

15. Phosphopentomutase 2 (deoxyribose), EC 5.4.2.7
   2-Deoxy-D-ribose 1-phosphate <=> 2-Deoxy-D-ribose 5-phosphate  (cytosol)
   Genes: TM0167

Subsystem: Carbohydrate Metabolism